A lipid-related gene of Homo sapiens (LIPID MAPS Proteome Database).

EC Number: 2.7.1.149
Catalytic Activity: ATP + 1-phosphatidyl-1D-myo-inositol 5- phosphate = ADP + 1-phosphatidyl-1D-myo-inositol 4,5-bisphosphate.
Function: May play an important role in the production of Phosphatidylinositol bisphosphate (PIP2), in the endoplasmic reticulum.
Similarity: Contains 1 PIPK domain. {ECO
Subcellular Location: Cytoplasm. Membrane. Note=Mostly found in the cytosol and surrounding plasma membrane. However, its presence in the endoplasmic reticulum seems to be a prerequisite for PIP2 synthesis (By similarity).
BioCyc pathways: D-myo-inositol (1,4,5)-trisphosphate biosynthesis; D-myo-inositol-5-phosphate metabolism
GO function: 1-phosphatidylinositol-5-phosphate 4-kinase activity (IEA); ATP binding (IEA); identical protein binding (IPI)
GO component: cytoplasm (IEA); extracellular vesicular exosome (IDA); membrane (IEA)
Domains: Phosphatidylinositol-4-phosphate 5-kinase; Phosphatidylinositol-4-phosphate 5-kinase, C-terminal; Phosphatidylinositol-4-phosphate 5-kinase, N-terminal domain; Phosphatidylinositol-4-phosphate 5-kinase, core; Phosphatidylinositol-4-phosphate 5-kinase, core, subgroup

This is PIP4K2C, phosphatidylinositol-5-phosphate 4-kinase, type II, gamma (Homo sapiens).